USP28
Organism: Homo sapiens

Complexes listed under this subunit:
- USP28 x2 [PDB; PDB:6hej, PDB:8p1p, PDB:8p1q, PDB:6h4i]